Organism: Homo sapiens
Source: CORUM
Purification: affinity chromatography technology; coimmunoprecipitation
Reference: PMID 12682293

Subunits (3):
- COL18A1 (collagen type XVIII alpha 1 chain): Collagen alpha-1(XVIII) chain
- ITGB1 (integrin subunit beta 1): Integrin beta-1
- ITGA5 (integrin subunit alpha 5): Integrin alpha-5

Complex: ITGA5-ITGB1-CAL4A3 complex
Endostatin binding to alpha5-beta1 integrin leads to the inhibition of focal adhesion kinase/c-Raf/MEK1/2/p38/ERK1 mitogen-activated protein kinase pathway, with no effect on phosphatidylinositol 3-kinase/Akt/mTOR/4E-BP1 and Cap-dependent translation.
Synonyms: integrin complex
Functions: negative regulation of protein kinase activity; kinase inhibitor activity
